iZ_1308: Anaplerotic Reactions
Organism: Escherichia coli O157:H7 str. EDL933
8 reactions and 9 genes.

1. Isocitrate lyase (ICL), EC 4.1.3.1
   Isocitrate → Glyoxylate + Succinate  (cytosol)
   Genes: aceA

2. Malate synthase (MALS), EC 2.3.3.9
   Acetyl-CoA + Glyoxylate + H2O → CoA + H+ + L-Malate  (cytosol)
   Genes: aceB

3. Malic enzyme (NAD) (ME1), EC 1.1.1.38, 1.1.1.39
   L-Malate + NAD+ → CO2 + NADH + Pyruvate  (cytosol)
   Genes: sfcA

4. Malic enzyme (NADP) (ME2), EC 1.1.1.40
   L-Malate + NADP+ → CO2 + NADPH + Pyruvate  (cytosol)
   Genes: Z3719

5. Inorganic diphosphatase (PPA), EC 3.6.1.1
   H2O + Diphosphate → H+ + 2 Phosphate  (cytosol)
   Genes: surE or ppa or ppx

6. Inorganic triphosphatase (PPA2), EC 3.6.1.25
   H2O + Inorganic triphosphate → H+ + Phosphate + Diphosphate  (cytosol)
   Genes: ppx or surE

7. Phosphoenolpyruvate carboxylase (PPC), EC 4.1.1.31
   CO2 + H2O + Phosphoenolpyruvate → H+ + Oxaloacetate + Phosphate  (cytosol)
   Genes: ppc

8. Phosphoenolpyruvate carboxykinase (PPCK), EC 4.1.1.49
   ATP + Oxaloacetate → ADP + CO2 + Phosphoenolpyruvate  (cytosol)
   Genes: pckA

Genes: aceA, aceB, sfcA, Z3719, ppc, pckA, surE, ppa, ppx